# FMN regulon

Organism: Shewanella sp W3-18-1
Source: RegPrecise 3
Regulator type: RNA regulatory element
Size: 1 genes in 1 operons
Method: comparative genomics reconstruction; positions are relative to the first gene's start codon

Regulated operons:
Operon ribB
  Element: GAAACTCCCCACCGG... at -397 (score 24.8)
  ribB (Sputw3181_3938): 3,4-dihydroxy-2-butanone 4-phosphate synthase

Biological process: Riboflavin biosynthesis
Effector: Flavin mononucleotide
Regulator family: RF00050
Regulog: FMN - Shewanellaceae
